a holo acp domain within [CurL pks] (cpd48694) in ModelSEED biochemistry

formula C14H26N3O8PR2S, charge 0; SMILES *[NH2+][C@@H](COP(=O)([O-])OCC(C)(C)[C@@H](O)C(=O)NCCC(=O)NCCS)C(*)=O

MetaCyc CurL-ACP-Domain

Formed in:
- NADPH + 2 H+ + Malonyl-CoA + curacin intermediate-[CurL pks] + a holo acp domain within [CurM pks] <=> NADP + CoA + CO2 + curacin intermediate-[CurM pks] + a holo acp domain within [CurL pks] (rxn58090)
Consumed in:
- NADPH + S-Adenosyl-L-methionine + H+ + Malonyl-CoA + curacin intermediate-[CurK pks] + a holo acp domain within [CurL pks] <=> NADP + CoA + CO2 + S-Adenosyl-homocysteine + curacin intermediate-[CurL pks] + a holo acp domain within [CurK pks] (rxn57808)